Relations of Homo sapiens LINC00992 in Comparative Toxicogenomics Database, through Pathway Commons
Pathway Commons computed the links between genes from records about chemicals. Many just mean that two genes share a chemical or a treatment in the cited papers.

LINC00992 has its expression controlled by NOG [PMID 27188386].
LINC00992 is affected by dorsomorphin [PMID 27188386]; entinostat [PMID 26272509, 27188386]; nickel atom [PMID 24768652, 25583101]; permethrin [PMID 37047231]; valproic acid [PMID 24935251, 26272509, 27188386, 28001369].